OptFlux repository model iTT548: Arginine and Proline Metabolism
Organism: an organism that the file does not name
35 reactions and 27 genes.

1. N2-Acetyl-L-ornithine:2-oxoglutarate aminotransferase (R331), EC 2.6.1.11
   alpha-Ketoglutaric acid + N-Acetylornithine <-> L-Glutamate + N-Acetyl-L-glutamate 5-semialdehyde  (cytoplasm)
   Genes: TTC1393

2. N-acetyl-L-glutamate-5-semialdehyde:NADP+ 5-oxidoreductase (phosphrylating) (R330), EC 1.2.1.38
   Hydron + Reduced nicotinamide adenine dinucleotide phosphate (NADPH) + N-Acetyl-L-glutamate 5-phosphate <-> Orthophosphate + Nicotinamide adenine dinucleotide phosphate (NADP) + N-Acetyl-L-glutamate 5-semialdehyde  (cytoplasm)
   Genes: TTC0836 or TTC1542

3. acetyl-CoA:L-glutamate N-acetyltransferase (R328), EC 2.3.1.1
   L-Glutamate + Acetyl-CoA -> Hydron + Coenzyme A (CoA) + N-Acetyl-L-glutamate  (cytoplasm)
   Genes: TTC0835 or TTC1703

4. ATP:N-acetyl-L-glutamate 5-phosphotransferase (R329), EC 2.7.2.8
   Adenosine 5'-triphosphate (ATP) + N-Acetyl-L-glutamate <-> Adenosine 5'-diphosphate (ADP) + N-Acetyl-L-glutamate 5-phosphate  (cytoplasm)
   Genes: TTC1541 or TTC1586

5. N2-Acetyl-L-ornithine:L-glutamate N-acetyltransferase (R335), EC 2.3.1.35
   L-Glutamate + N-Acetylornithine <-> L-Ornithine + N-Acetyl-L-glutamate  (cytoplasm)
   Genes: TTC0835

6. Carbamoyl-phosphate:L-ornithine carbamoyltransferase (R337), EC 2.1.3.3
   L-Ornithine + Carbamoyl phosphate <-> Orthophosphate + Hydron + L-Citrulline  (cytoplasm)
   Genes: TTC0838

7. L-Citrulline:L-aspartate ligase (AMP-forming) (R194), EC 6.3.4.5
   L-Aspartate + Adenosine 5'-triphosphate (ATP) + L-Citrulline <-> Diphosphate + Hydron + Adenosine 5'-monophosphate (AMP) + L-Argininosuccinate  (cytoplasm)
   Genes: TTC1701

8. L-Glutamate 5-semialdehyde:NAD+ oxidoreductase (R332), EC 1.5.1.12
   L-Glutamate + Hydron + Nicotinamide adenine dinucleotide (NADH) -> H2O + Nicotinamide adenine dinucleotide (NAD) + L-Glutamate 5-semialdehyde  (cytoplasm)
   Genes: TTC1213

9. L-glutamate 5-semialdehyde dehydratase (spontaneous) (R592)
   L-Glutamate 5-semialdehyde <-> H2O + Hydron + L-1-Pyrroline-5-carboxylate  (cytoplasm)

10. L-glutamate-5-semialdehyde:NADP+ 5-oxidoreductase (phosphorylating) (R333), EC 1.2.1.41
   Hydron + Reduced nicotinamide adenine dinucleotide phosphate (NADPH) + L-Glutamyl 5-phosphate -> Orthophosphate + Nicotinamide adenine dinucleotide phosphate (NADP) + L-Glutamate 5-semialdehyde  (cytoplasm)
   Genes: TTC1564

11. urea-1-carboxylate amidohydrolase (R339), EC 3.5.1.54
   H2O + Hydron + Urea-1-carboxylate -> 2 CO2 + 2 Ammonia  (cytoplasm)
   Genes: TTC0624

12. L-Proline:NAD+ 5-oxidoreductase (R340), EC 1.5.1.2
   L-Proline + Nicotinamide adenine dinucleotide (NAD) <-> 2 Hydron + Nicotinamide adenine dinucleotide (NADH) + L-1-Pyrroline-5-carboxylate  (cytoplasm)
   Genes: TTC0500

13. L-Proline:NADP+ 5-oxidoreductase (R341), EC 1.5.1.2
   L-Proline + Nicotinamide adenine dinucleotide phosphate (NADP) <-> 2 Hydron + Reduced nicotinamide adenine dinucleotide phosphate (NADPH) + L-1-Pyrroline-5-carboxylate  (cytoplasm)
   Genes: TTC0500

14. 4-hydroxyproline degradation I (R342)
   L-1-Pyrroline-3-hydroxy-5-carboxylate <-> 2 H2O + 2 Hydron + L-4-Hydroxyglutamate semialdehyde  (cytoplasm)

15. L-erythro-4-Hydroxyglutamate:NAD+ oxidoreductase (R343), EC 1.5.1.12, 1.5.99.8
   H2O + Nicotinamide adenine dinucleotide (NAD) + L-4-Hydroxyglutamate semialdehyde -> Hydron + Nicotinamide adenine dinucleotide (NADH) + L-erythro-4-Hydroxyglutamate  (cytoplasm)
   Genes: TTC1213 or TTC1214

16. L-erythro-4-hydroxyglutamate:2-oxoglutarate aminotransferase (R350), EC 2.6.1.1
   alpha-Ketoglutaric acid + L-erythro-4-Hydroxyglutamate -> L-Glutamate + D-4-Hydroxy-2-oxoglutarate  (cytoplasm)
   Genes: TTC1960

17. D-4-Hydroxy-2-oxoglutarate glyoxylate-lyase (R351), EC 4.1.2.14
   D-4-Hydroxy-2-oxoglutarate -> Pyruvate + Glyoxylate  (cytoplasm)
   Genes: TT_P0030

18. ATP:L-glutamate 5-phosphotransferase (R334), EC 2.7.2.11
   L-Glutamate + Adenosine 5'-triphosphate (ATP) -> Adenosine 5'-diphosphate (ADP) + L-Glutamyl 5-phosphate  (cytoplasm)
   Genes: TTC1563

19. trans-4-Hydroxy-L-proline:NAD+ 5-oxidoreductase (R347), EC 1.5.1.2
   Hydron + Nicotinamide adenine dinucleotide (NADH) + L-1-Pyrroline-3-hydroxy-5-carboxylate <-> Nicotinamide adenine dinucleotide (NAD) + trans-4-Hydroxy-L-proline  (cytoplasm)
   Genes: TTC0500

20. trans-4-Hydroxy-L-proline:NADP+ 5-oxidoreductase (R348), EC 1.5.1.2
   Hydron + Reduced nicotinamide adenine dinucleotide phosphate (NADPH) + L-1-Pyrroline-3-hydroxy-5-carboxylate <-> Nicotinamide adenine dinucleotide phosphate (NADP) + trans-4-Hydroxy-L-proline  (cytoplasm)
   Genes: TTC0500

21. proline 4-hydroxylase (R349), EC 1.14.11.-
   L-Proline + alpha-Ketoglutaric acid + Oxygen <-> CO2 + Succinate + trans-4-Hydroxy-L-proline  (cytoplasm)

22. L-arginine carboxy-lyase (agmatine-forming) (R353), EC 4.1.1.19
   L-Arginine + Hydron -> CO2 + Agmatine  (cytoplasm)
   Genes: TTC1277

23. Agmatine amidinohydrolase (R352), EC 3.5.3.11
   H2O + Agmatine -> Putrescine + Urea, Carbamide  (cytoplasm)
   Genes: TTC0764

24. putrescine:2-oxoglutarate aminotransferase (R345), EC 2.6.1.82
   alpha-Ketoglutaric acid + Putrescine -> L-Glutamate + 4-Aminobutyraldehyde  (cytoplasm)
   Genes: TTC0553

25. 4-aminobutanal:NAD+ 1-oxidoreductase (R346), EC 1.2.1.3
   H2O + Nicotinamide adenine dinucleotide (NAD) + 4-Aminobutyraldehyde -> 2 Hydron + Nicotinamide adenine dinucleotide (NADH) + 4-Aminobutanoate  (cytoplasm)
   Genes: TTC0513

26. 4-aminobutanoate:2-oxoglutarate aminotransferase (R200), EC 2.6.1.19
   alpha-Ketoglutaric acid + 4-Aminobutanoate -> L-Glutamate + Succinate semialdehyde  (cytoplasm)
   Genes: TTC0510

27. Succinate-semialdehyde:NADP+ oxidoreductase (R199), EC 1.2.1.16
   H2O + Nicotinamide adenine dinucleotide phosphate (NADP) + Succinate semialdehyde -> 2 Hydron + Reduced nicotinamide adenine dinucleotide phosphate (NADPH) + Succinate  (cytoplasm)
   Genes: TTC0634

28. citrullinase (R558), EC 3.5.1.20
   H2O + Hydron + L-Citrulline -> L-Ornithine + CO2 + Ammonia  (cytoplasm)

29. L-Arginine amidinohydrolase (R338), EC 3.5.3.1
   L-Arginine + H2O <-> L-Ornithine + Urea, Carbamide  (cytoplasm)
   Genes: TTC1132

30. ornithine aminotransferase (R648), EC 2.6.1.13
   L-Ornithine + alpha-Ketoglutaric acid -> L-Glutamate + L-Glutamate 1-semialdehyde  (cytoplasm)
   Genes: TTC0553

31. urea carboxylase/allophanate hydrolase (R618), EC 6.3.4.6
   Adenosine 5'-triphosphate (ATP) + H2O + CO2 + Urea, Carbamide -> Adenosine 5'-diphosphate (ADP) + Orthophosphate + 2 Hydron + Urea-1-carboxylate  (cytoplasm)
   Genes: TTC0624

32. (S)-1-pyrroline-5-carboxylate:NAD+ oxidoreductase (R204), EC 1.5.1.12
   2 H2O + Nicotinamide adenine dinucleotide (NAD) + L-1-Pyrroline-5-carboxylate -> L-Glutamate + Hydron + Nicotinamide adenine dinucleotide (NADH)  (cytoplasm)
   Genes: TTC1213

33. 2-(Nomega-L-arginino)succinate arginine-lyase (fumarate-forming) (R195), EC 4.3.2.1
   L-Argininosuccinate -> L-Arginine + Fumarate  (cytoplasm)
   Genes: TTC1702

34. N2-Acetyl-L-ornithine amidohydrolase (R336), EC 3.5.1.14
   H2O + N-Acetylornithine -> L-Ornithine + Acetate  (cytoplasm)
   Genes: TTC0133 or TTC1460

35. L-1-Pyrroline-3-hydroxy-5-carboxylate:NAD+ oxidoreductase (R344), EC 1.5.1.12
   2 H2O + Nicotinamide adenine dinucleotide (NAD) + L-1-Pyrroline-3-hydroxy-5-carboxylate -> Hydron + Nicotinamide adenine dinucleotide (NADH) + L-erythro-4-Hydroxyglutamate  (cytoplasm)
   Genes: TTC1213

Genes: TTC1701, TTC1702, TTC0634, TTC0510, TTC1213, TTC0835, TTC1703, TTC1541, TTC1586, TTC0836, TTC1542, TTC1393, TTC1564, TTC1563, TTC0133, TTC1460, TTC0838, TTC1132, TTC0624, TTC0500, TTC1214, TTC0553, TTC0513, TTC1960, TT_P0030, TTC0764, TTC1277